# NrdR regulon

Organism: Methylotenera mobilis JLW8
Source: RegPrecise 3
Regulator type: Transcription factor
Regulation mode: repressor
Size: 4 genes in 2 operons
Method: comparative genomics reconstruction; positions are relative to the first gene's start codon

Regulated operons:
Operon nrdJa-nrdJb
  Site: ACACAATATATAGTGG at -148 (score 5.6)
  nrdJa (Mmol_0049): Ribonucleotide reductase of class II (coenzyme B12-dependent) (EC 1.17.4.1)
  nrdJb (Mmol_0050): Ribonucleotide reductase of class II (coenzyme B12-dependent), alpha subunit (EC 1.17.4.1)
Operon nrdA-nrdB
  Site: TATCAATATATTGTGT at -442 (score 4.9)
  nrdA (Mmol_1920): Ribonucleotide reductase of class Ia (aerobic), alpha subunit (EC 1.17.4.1)
  nrdB (Mmol_1921): Ribonucleotide reductase of class Ia (aerobic), beta subunit (EC 1.17.4.1)

Biological process: Deoxyribonucleotide biosynthesis
Effector: Deoxyribonucleotides
Regulator family: NrdR
Regulator locus tag: Mmol_1558
Regulog: NrdR - Various betaproteobacteria
